Organism: Pseudomonas syringae pv. tomato str. DC3000
Source: CollecTF

Activated targets (15):
- azu (PSPTO_4923), azurin: site TTAATTACTGGCCCTCGCTAATCGTTCTT at NC_004578.1:5573258-5573286, Motif-discovery, qRT-PCR [RNA] [PMID:18363796 ], PMID 18363796
- PSPTO_RS11070 (PSPTO_2137), MbtH family protein: site TTAATTTTTCGACGTAGCGATACGTTCAA at NC_004578.1:2322443-2322471, Luciferase reporter assay, Motif-discovery, qRT-PCR [RNA] [PMID:18363796 ], PMID 18363796
- PSPTO_RS11125 (PSPTO_2147), non-ribosomal peptide synthetase: site TCTAAATATTTCCCCGCCAATTCGTTCTT at NC_004578.1:2330474-2330502, Luciferase reporter assay, Motif-discovery, qRT-PCR [RNA] [PMID:18363796 ], PMID 18363796
- PSPTO_RS11055 (PSPTO_2134), thioesterase II family protein: site CTAATTATTTGCAGACGCCATCCGTTCTC at NC_004578.1:2306852-2306880, Motif-discovery, qRT-PCR [RNA] [PMID:18363796 ], PMID 18363796
- PSPTO_RS17020 (PSPTO_3290), OprD family porin: site ATAAAAACATGCCAGACCGAGACGTTTAT at NC_004578.1:3717248-3717276, Motif-discovery, qRT-PCR [RNA] [PMID:18363796 ], PMID 18363796
- pvdQ (PSPTO_2161), bifunctional acylase PvdQ: site CTAAAAATTTTCGCCCGCGCTTCGTTTAA at NC_004578.1:2374231-2374259, Motif-discovery, qRT-PCR [RNA] [PMID:18363796 ], PMID 18363796
- pvdM (PSPTO_2156), pyoverdine-tailoring dipeptidase-like protein PvdM: site CTAAATTTTTCGCCCATCCGCTCGTTCTC at NC_004578.1:2367694-2367722, Luciferase reporter assay, Motif-discovery, qRT-PCR [RNA] [PMID:18363796 ], PMID 18363796
- pvdP (PSPTO_5624), pyoverdine maturation tyrosinase PvdP: site CTAAATTTGTCAGCCGGTTTTACGTTCTA at NC_004578.1:2367750-2367778, Luciferase reporter assay, Motif-discovery, qRT-PCR [RNA] [PMID:18363796 ], PMID 18363796
- PSPTO_RS11120 (PSPTO_2146), TauD/TfdA family dioxygenase: site CTAATTTTTCAGCCGCGAAGTACGTTCAA at NC_004578.1:2329291-2329319, Luciferase reporter assay, Motif-discovery, qRT-PCR [RNA] [PMID:18363796 ], PMID 18363796
- PSPTO_RS03960 (PSPTO_0753), multidrug effflux MFS transporter: site TTGAATTAATTCTCCCGTCCGTCGTTCTC at NC_004578.1:800053-800081, Luciferase reporter assay, Motif-discovery, qRT-PCR [RNA] [PMID:18363796 ], PMID 18363796
- PSPTO_RS11115 (PSPTO_2145), PepSY-associated TM helix domain-containing protein: site CAAAATATTCCTACAGGAATCTCGTTCTC at NC_004578.1:2329190-2329218, Luciferase reporter assay, Motif-discovery, qRT-PCR [RNA] [PMID:18363796 ], PMID 18363796
- PSPTO_RS11160 (PSPTO_2152), TonB-dependent siderophore receptor: site TTAAATAATCGTTAATCGCTTTCGTTCTC at NC_004578.1:2362156-2362184, Luciferase reporter assay, Motif-discovery, qRT-PCR [RNA], Site directed mutagenesis [PMID:18363796 ], PMID 18363796
- PSPTO_RS11205 (PSPTO_2160), efflux RND transporter periplasmic adaptor subunit: site CTAAATTCCGGCCTGCATTTCTCGTTTAA at NC_004578.1:2374176-2374204, Motif-discovery, qRT-PCR [RNA] [PMID:18363796 ], PMID 18363796
- PSPTO_RS11135 (PSPTO_2149), non-ribosomal peptide synthetase: site TAAATCACTGGAGGCACTCAAACGTTTAT at NC_004578.1:2341777-2341805, Luciferase reporter assay, Motif-discovery, qRT-PCR [RNA] [PMID:18363796 ], PMID 18363796
- PSPTO_RS15420 (PSPTO_2982), tannase/feruloyl esterase family alpha/beta hydrolase: site CTCAAGAAATCAACCACTTGAACGTTTTA at NC_004578.1:3353617-3353645, Motif-discovery, qRT-PCR [RNA] [PMID:18363796 ], PMID 18363796

Regulon: PvdS  regulon
Regulator gene: Q884G0, RNA polymerase factor sigma-70
